Inositol phosphate metabolism; rn01100 Metabolic pathways in Acinetobacter baumannii ATCC 19606 = CIP 70.34 = JCM 6841
Subsystem of Curated model of A. baumannii ATCC 19606 (BioModels MODEL2406250008), a genome-scale metabolic model of Acinetobacter baumannii ATCC 19606 = CIP 70.34 = JCM 6841. It holds 1 reaction and 1 gene.

1. 1D-myo-inositol 4-phosphate phosphohydrolase, EC 3.1.3.25
   H2O + myo-Inositol 4-phosphate ⇌ Orthophosphate + myo-Inositol  (cytoplasm)
   Genes: PROKKA_01537